Level of organisation: Cellular
Cell type: epithelial cell
Component: process cell proliferation (GO:0008283), action increased
Upstream events: Increased, ER binding to DNA (classical pathway); Increased, ER binding to T.F. to DNA (non-classical pathway); Increase, Mutations; Increased Pro-inflammatory mediators
Downstream events: Increased, Ductal Hyperplasia; Increase, Mutations

Name: Increase, Cell Proliferation (Epithelial Cells)
Key event 1182, AOP-Wiki

Part of:
- Estrogen receptor activation leading to breast cancer (AOP 200, as key event)
- Increased DNA damage leading to increased risk of breast cancer (AOP 293, as key event)
- Increased reactive oxygen and nitrogen species (RONS) leading to increased risk of breast cancer (AOP 294, as key event)

How it works:
Proliferation occurs when changes in external signals release inhibitory controls limiting entry into the cell cycle, and oncogenic mutations act via these same pathways to generate abnormal proliferation (Hanahan and Weinberg 2011; Weber, Desai et al. 2017). Inhibitory signals such as contact inhibition or TGF-β (Polyak, Kato et al. 1994; Francis, Bergsied et al. 2009) stabilize the mechanisms limiting entry into the cell cycle. Proliferative signals such as those following progesterone or estrogen (Croce 2008; Weber, Desai et al. 2017) or compensatory proliferation after apoptosis (Fogarty and Bergmann 2017) relieve inhibition and enable cells to enter the cell cycle. Mutations that inactivate inhibitory signals (tumor suppressors) or activate proliferative signals (oncogenes) promote proliferation outside of the normal biological context (Gustin, Karakas et al. 2009; Francis, Chakrabarti et al. 2011; Hanahan and Weinberg 2011; Weber, Desai et al. 2017). Abnormal proliferation is typically met with apoptosis or senescence, so additional mutations or other mechanisms are required to escape these additional levels of control for proliferation to continue indefinitely (Garbe, Bhattacharya et al. 2009; Shay and Wright 2011; Fernald and Kurokawa 2013).
Proliferation increases mutations as DNA damage and replication errors become integrated into the genome (Kiraly, Gong et al. 2015). Proliferation can also promote the expansion of existing cells with proliferative mutations. Genomic mutations favoring further proliferation are positively selected from among the expanded cells, resulting in the accumulation of mutational errors and moving the organism further towards cancer. Different clonal populations can also collaborate to promote growth (Marusyk, Tabassum et al. 2014; Franco, Tyson et al. 2016).

How it is measured or detected:
Past cellular proliferation can be measured directly using labels that are incorporated into cells upon cell division (BRDU or cytoplasmic proliferation dyes) or indirectly by measuring a change in population size. Ongoing current proliferation can be quantified by labeling a protein associated with the cell cycle (e.g. Ki67). Methods for measuring proliferation were reviewed in (Romar, Kupper et al. 2016) and summarized in Table 1.
Table 1. Common methods for detecting proliferation
Target | Name | Method | Strengths/Weaknesses
Past proliferation | Nucleoside analog incorporation (BRDU) | Microscopy | Stable, so can see proliferation from a specific time point onward. Can be used in vivo. BRDU must be labeled with a secondary fluorescent or other label for visualization, so it cannot be measured in living cells.
Past proliferation | Cytoplasmic proliferation dyes: carboxyfluorescein diacetate succinimidyl ester (CFSE). | Microscopy | Enables quantification of successive cell divisions and differentiation between slowly and rapidly cycling cells. Cells survive analysis, so these dyes can be used as part of ongoing experiments. The dyes are better suited to in vitro experiments.
Past proliferation | Cell counting | Microscopy | An increase in cell numbers over time could represent proliferation or a decrease in apoptosis. Better suited to in vitro experiments, unless a label can be used to uniquely label a population of cells.
Ongoing proliferation rate | Ki67 probe | Microscopy | Labels all non-G0 phase proliferating cells. Labeling requires permeabilization so examination terminates the experiment.

References:
Croce, C. M. (2008). "Oncogenes and cancer." The New England journal of medicine 358(5): 502-511.
Fernald, K. and M. Kurokawa (2013). "Evading apoptosis in cancer." Trends in cell biology 23(12): 620-633.
Fogarty, C. E. and A. Bergmann (2017). "Killers creating new life: caspases drive apoptosis-induced proliferation in tissue repair and disease." Cell death and differentiation 24(8): 1390-1400.
Francis, S. M., J. Bergsied, et al. (2009). "A functional connection between pRB and transforming growth factor beta in growth inhibition and mammary gland development." Molecular and cellular biology 29(16): 4455-4466.
Francis, S. M., S. Chakrabarti, et al. (2011). "A context-specific role for retinoblastoma protein-dependent negative growth control in suppressing mammary tumorigenesis." PLoS One 6(2): e16434.
Franco, O. E., D. R. Tyson, et al. (2016). "Altered TGF-alpha/beta signaling drives cooperation between breast cancer cell populations." FASEB journal : official publication of the Federation of American Societies for Experimental Biology 30(10): 3441-3452.
Garbe, J. C., S. Bhattacharya, et al. (2009). "Molecular distinctions between stasis and telomere attrition senescence barriers shown by long-term culture of normal human mammary epithelial cells." Cancer research 69(19): 7557-7568.
Gustin, J. P., B. Karakas, et al. (2009). "Knockin of mutant PIK3CA activates multiple oncogenic pathways." Proceedings of the National Academy of Sciences of the United States of America 106(8): 2835-2840.
Hanahan, D. and R. A. Weinberg (2011). "Hallmarks of cancer: the next generation." Cell 144(5): 646-674.
Kiraly, O., G. Gong, et al. (2015). "Inflammation-induced cell proliferation potentiates DNA damage-induced mutations in vivo." PLoS Genet 11(2): e1004901.
Marusyk, A., D. P. Tabassum, et al. (2014). "Non-cell-autonomous driving of tumour growth supports sub-clonal heterogeneity." Nature 514(7520): 54-58.
Polyak, K., J. Y. Kato, et al. (1994). "p27Kip1, a cyclin-Cdk inhibitor, links transforming growth factor-beta and contact inhibition to cell cycle arrest." Genes & development 8(1): 9-22.
Romar, G. A., T. S. Kupper, et al. (2016). "Research Techniques Made Simple: Techniques to Assess Cell Proliferation." The Journal of investigative dermatology 136(1): e1-7.
Shay, J. W. and W. E. Wright (2011). "Role of telomeres and telomerase in cancer." Seminars in cancer biology 21(6): 349-353.
Weber, R. J., T. A. Desai, et al. (2017). "Non-autonomous cell proliferation in the mammary gland and cancer." Current opinion in cell biology 45: 55-61.